NS1 Mediated Effects on Host Pathways

Organism: Homo sapiens
Source: Reactome R-HSA-168276; GO: negative regulation of defense response to virus (GO:0050687)

Part of: Influenza Infection
Contains the pathways:
- Inhibition of Interferon Synthesis
- Inhibition of PKR
- Inhibition of Host mRNA Processing and RNA Silencing

Viral NS1 protein is a nuclear, dimeric protein that is highly expressed in infected cells and has dsRNA-binding activity. The RNA-binding domain lies within the N-terminal portion of the protein. The NS1 RNA-binding domain forms a symmetric homodimer with a six-helical fold. Mutational analysis has demonstrated that dimer formation is crucial for RNA-binding. The basic residues are believed to make contact with the phosphate backbone of the RNA which is consistent with an observed lack of sequence specificity. Neither NS1 nor its bound RNA undergo any significant structural changes upon binding. The NS1 dimer spans the minor groove of canonical A-form dsRNA. The non-RNA binding portion of NS1 has been termed the effector domain and includes binding sites for host cell poly (A)-binding protein II (PABII) and the 30kDa subunit of cleavage and polyadenylation specificity factor (CPSF).
References, PMID: 8548659, 7571411, 0

Steps (the source gives no order; links and order are inferred where one step's product is used by another):

Step 1: Translocation of Influenza A virus nonstructural protein 1 (NS1A) into the nucleus
Influenza A virus nonstructural protein 1 (NS1A) is a multifunctional protein that exists as a dimer and is involved in the inhibition of host cell antiviral pre-mRNA processing and counteracts host cell antiviral responses. Unlike most other RNA viruses, influenza viruses replicate in the nucleus of the host cells. NS1A protein carries two nuclear localization signal (NLS) elements and these sequence elements are recognized by importin-alpha/beta. In the cytoplasm NS1A binds to importin-alpha/beta and these protein complexes are then translocated into the nucleus through the nuclear pore complex (NPC).
Note:Reactions directly involving interactions of human host proteins with foreign ones are highlighted in red.
Equation: NS1 dimer [cytosol] + Importin [cytosol] => NS1 homodimer:Importin [nucleoplasm]
Enzyme or catalyst: Nuclear Pore Complex (NPC) [nuclear envelope], structural constituent of nuclear pore
Negative regulators: ISGylated NS1 [cytosol]
Where:
  NS1 dimer = complex of 2 NS1
  Importin = any of Importin alpha, KPNB1
  Importin alpha = any of KPNA2, KPNA1, KPNA3, KPNA4, KPNA5, KPNA7
  NS1 homodimer:Importin = complex of NS1 Homodimer, Importin
  NS1 Homodimer = complex of 2 NS1
  Nuclear Pore Complex (NPC) = complex of 16 NUP210, 32 Nup107-160 complex, 32 Nup62 Complex, 32 Nup93 complex, 16 Tpr, 16 POM121, 32 Nup50, 8 Nup153, 8 AAAS(1-546), 8 Nup214, 48 RAE1, 8 NUP98, 16 Nup188, 8 RANBP2, 16 NUPL2 (NUP42), 32 NDC1, 32 Nup88, 16 SEH1L-2
  Nup107-160 complex = complex of Nup107, SEC13, NUP98-5, Nup37, Nup133, SEH1L-1, Nup85, Nup160, Nup43
  Nup62 Complex = complex of Nup62, Nup54, NUP58
  NUP58 = any of NUP58-1, NUP58-2
  Nup93 complex = complex of Nup93, NUP35, Nup205, Nup155
  POM121 = any of POM121, POM121C
  NUP98 = any of NUP98-4, NUP98-3
  ISGylated NS1 = complex of NS1 dimer, ISG15
References, PMID: 7559393, 17376915, 15702989
Followed by: step 2

Step 2: Release of NS1 homodimer
Once the NS1 homodimer is imported into the nucleus, the importin complex releases the NS1 homodimer.
Equation: NS1 homodimer:Importin => NS1 Homodimer + Importin
Location: nucleoplasm
References, PMID: 10846107, 8313914, 9651582, 10205180

Step 3: NS1 binds MLKL
Co-immunoprecipitation assays in influenza A virus (IAV)-infected human leukemia monocytic THP1 cell, as well as NS1-transfected human embryonic kidney (HEK293) cells showed that viral NS1 interacts with mixed-lineage kinase domain-like protein (MLKL) in an RNA-dependent manner (Gaba A et al. 2019). The second brace helix of MLKL is responsible for interacting with NS1 (Gaba A et al. 2019). The interaction of NS1 with MLKL is thought to increased MLKL membrane translocation. Moreover, the MLKL:NS1 interaction enhanced NLRP3 inflammasome activation and increases IL-1β processing and secretion (Gaba A et al. 2019).
Equation: NS1 dimer + MLKL => NS1:MLKL
Location: cytosol
Where:
  NS1:MLKL = complex of NS1 dimer, MLKL
References, PMID: 30355688
Follows, from another pathway: Viral Protein Synthesis (in Viral mRNA Translation)

Step 4: NS1 binds GBP1
Guanylate-binding protein 1 (GBP1) is an interferon-inducible GTPase that restricts influenza A virus (IAV) replication in vitro in a dose-dependent manner. The viral nonstructural protein NS1 directly binds to GBP1 and inhibits its GTPase activity, thereby antagonizing GBP1’s antiviral function (Zhu Z et al., 2013).
Equation: NS1 dimer + GBP1 => GBP1:NS1
Location: cytosol
Where:
  GBP1:NS1 = complex of NS1 dimer, GBP1
References, PMID: 23405236

Participating genes (sub-pathways included) (43): AAAS, CPSF4, EIF2AK2, GBP1, ISG15, KPNA1, KPNA2, KPNA3, KPNA4, KPNA5, KPNA7, KPNB1, MLKL, NDC1, NUP107, NUP133, NUP153, NUP155, NUP160, NUP188, NUP205, NUP210, NUP214, NUP35, NUP37, NUP42, NUP43, NUP50, NUP54, NUP58, NUP62, NUP85, NUP88, NUP93, NUP98, PABPN1, POM121, POM121C, RAE1, RANBP2, SEC13, SEH1L, TPR
Influenza A virus (A/Puerto Rico/8/1934(H1N1)) genes: NS